Organism: Escherichia coli (strain K12 / DH10B)

Sub-pathway: AMP from ADP
Step 1 of 1: Adenylate kinase, gene adk (ECDH10B_0430), UniProt B1XFR1, EC 2.7.4.3
  AMP + ATP = 2 ADP [RHEA:12973]
  Location: Cytoplasm
  Evidence for the pathway: by sequence model

Sub-pathway: AMP from adenine
Step 1 of 1: Adenine phosphoribosyltransferase, gene apt (ECDH10B_0425), UniProt B1XFQ6, EC 2.4.2.7
  AMP + diphosphate = 5-phospho-alpha-D-ribose 1-diphosphate + adenine [RHEA:16609]
  Location: Cytoplasm
  Function: Catalyzes a salvage reaction resulting in the formation of AMP, that is energically less costly than de novo synthesis.
  Evidence for the pathway: by sequence model

Pathway: AMP biosynthesis via salvage pathway (purine metabolism) in Escherichia coli (strain K12 / DH10B).
